Caption: Diagnostic and Therapeutic Algorithm for PDAC:A Diagnostic pathway for suspected pancreatic malignancy, leading to pathological confirmation of PDAC. Initial clinical evaluation prioritizes assessment of familial risk, with genetic counseling recommended for individuals with a family history of pancreatic malignancy. In sporadic cases, cross-sectional imaging (MRI/CT) is utilized for tumor localization, followed by potential histopathological confirmation via biopsy. Tumors are subsequently stratified into localized or advanced disease based on radiological and pathological criteriaB Stage-adapted treatment paradigm. Localized PDAC is subclassified as resectable or borderline resectable. For resectable tumors in patients with ECOG performance status 0–2, upfront surgical resection is pursued, followed by adjuvant chemoradiotherapy. Borderline resectable tumors in ECOG 0–2 patients undergo neoadjuvant chemotherapy (e.g., mFOLFIRINOX or gemcitabine/nab-paclitaxel) with or without radiotherapy to facilitate margin-negative resection (currently confined to clinical trials). Advanced PDAC includes unresectable locoregional or metastatic disease. Unresectable cases in ECOG 0–2 patients receive systemic chemotherapy (e.g., mFOLFIRINOX) followed by consolidative radiotherapy, while metastatic disease is managed with palliative chemotherapy (gemcitabine-based regimens) or clinical trial enrolment. Patients with ECOG ≥ 3 are offered best supportive care. This framework emphasizes therapeutic personalization to maximize efficacy while balancing patient functional status and disease biologyC Approved pharmacological strategies for PDAC. This diagram illustrates the evolution of first-line and subsequent chemotherapeutic and targeted therapy options for PDAC, from historical benchmarks to contemporary standards of care. Approved monotherapies and combination regimens are presented chronologically from 1991 to the present, highlighting key advances in systemic treatment for localized and metastatic disease. (MRI: magnetic resonance imaging, CT: computed tomography, ECOG: Eastern Cooperative Oncology Group). This figure is generated using BioRender.com
Paper: Metabolic plasticity in pancreatic ductal adenocarcinoma progression and response to treatment. Jiarui Ma, et al. Mol Cancer. 2026;25(NA). PMC13085771, F1
Pathway figure: Diagnostic and Therapeutic Algorithm for PDAC:A Diagnostic pathway for suspected pancreatic malignancy, leading to pathological confirmation of PDAC
